Reaction class: S1a-S2a:*-C1a:R-R
KEGG reaction class RC03256 (atom-type changes at the reaction centre, the different atoms and the matched atoms)

## Substrate-product pairs
Thiol / Methyl thioether

## Reactions
Thiol + S-Adenosyl-L-methionine <=> Methyl thioether + S-Adenosyl-L-homocysteine (R01235)
